# ybfK to psd operon

Organism: Bacillus subtilis 168
Source: SubtiWiki

Genes in order:
1. ybfK (BSU_02260): carboxylesterase NP
2. pssA (BSU_02270): phosphatidylserine synthase
3. ybfM
4. psd (BSU_02290): phosphatidylserine decarboxylase

Sigma factor: sigA, sigX
